Example metabolic network involving glycolysis and pentose phosphate pathway
A network-based approach for predicting key enzymes explaining metabolite abundance alterations in a disease phenotype. Jon Pey, et al. BMC Syst Biol. 2013;7:62-62. PMC3733687, F2

Example metabolic network involving glycolysis and pentose phosphate pathway []. Reaction arcs with a white circle indicate the reaction is reversible. Abbreviations of enzymes: Eno, enolase; Fba, fructose 1,6-bisphosphate aldolase; Fbp, fructose 1,6-bisphosphatase; Gap, glyceraldehydes 3-phosphate dehydrogenase; Gnd, phosphogluconate dehydrogenase (decarboxylating); Gpm, phosphoglycerate mutase; Hex1, hexokinase; Pfk, 6-phosphofructokinase; Pgi, phosphoglucoisomerase; Pgk, phosphoglycerate kinase; Pgl, phosphogluconolactonase; Pyk, pyruvate kinase; Rpe, ribulose-phosphate 3-epimerase; Rpi, ribose 5-phosphate isomerase; Tal, transaldolase; TktI, transketolase; TktII, transketolase; TpiA, triosephosphate isomerase; Zwf, glucose 6-phosphate dehydrogenase. Abbreviation of metabolites: 1,3BPG, 3-Phospho-D-glyceroyl phosphate; 2PG, D-Glycerate 2-phosphate; 3PG, 3-Phospho-D-glycerate; 6PG, 6-Phospho-D-gluconate; D-Glc, D-Glucose; DHAP, Dihydroxyacetone phosphate; Ery4P, D-Erythrose 4-phosphate; F6P, D-Fructose 6-phosphate; FP2, D-Fructose 1,6-bisphosphate; G6P, D-Glucose 6-phosphate; GAP, Glyceraldehyde 3-phosphate; GO6P, 6-phospho-D-glucono-1,5-lactone; PEP, phosphoenolpyruvate; Pyr, pyruvate; R5P, alpha-D-Ribose 5-phosphate; Ru5P, D-Ribulose 5-phosphate; Sed7P, sedoheptulose 7-phosphate; Xyl5P, D-Xylulose 5-phosphate.
